Curated chemical-gene interactions, Comparative Toxicogenomics Database
Organism: Mus musculus

Interactions in context:
- FGG protein affects the reaction [the compound inhibits the reaction [1-Naphthylisothiocyanate results in increased expression of COL1A1 mRNA]] (PMID 26921287)
- the compound inhibits the reaction [1-Naphthylisothiocyanate results in increased expression of COL1A1 mRNA] (PMID 26921287)
- FGG protein affects the reaction [the compound inhibits the reaction [1-Naphthylisothiocyanate results in increased expression of ITGB6 mRNA]] (PMID 26921287)
- FGG protein affects the reaction [the compound inhibits the reaction [1-Naphthylisothiocyanate results in increased expression of TGFB1 mRNA]] (PMID 26921287)
- FGG protein affects the reaction [the compound inhibits the reaction [1-Naphthylisothiocyanate results in increased expression of TGFB2 mRNA]] (PMID 26921287)
- FGG protein affects the susceptibility to the compound (PMID 26921287)
- the compound inhibits the reaction [1-Naphthylisothiocyanate results in increased expression of ITGB6 mRNA] (PMID 26921287)
- the compound inhibits the reaction [1-Naphthylisothiocyanate results in increased expression of KRT19 protein] (PMID 26921287)
- the compound inhibits the reaction [1-Naphthylisothiocyanate results in increased expression of NOS2 mRNA] (PMID 26921287)
- the compound inhibits the reaction [1-Naphthylisothiocyanate results in increased expression of TGFB2 mRNA] (PMID 26921287)

Effects on cell and tissue processes:
- the compound inhibits the reaction [1-Naphthylisothiocyanate results in increased cell population proliferation], in Bile Ducts (PMID 26921287)

Compound: leukadherin-1 (MeSH C000589733)
